Idazoxan
Canis lupus familiaris, Comparative Toxicogenomics Database, MeSH D019329

Interactions in context:
- Idazoxan binds to and results in decreased activity of NISCH protein (PMID 8732285)

Effects on cell and tissue processes:
- Idazoxan results in increased cardiac muscle contraction, in Myocardium (PMID 1675573)
- Idazoxan affects regulation of blood pressure, in Cardiovascular System (PMID 1675573)
- Idazoxan inhibits the reaction [Norepinephrine results in increased vasoconstriction], in Coronary Vessels (PMID 2450258)
- Idazoxan results in increased vasodilation, in Femoral Artery (PMID 1675573)
